Cysteamine
Mus musculus, Comparative Toxicogenomics Database, MeSH D003543

Cysteamine results in decreased activity of protein:
- Gclc (PMID 15282320)

Interactions in context:
- [Cysteamine results in decreased activity of GCLC protein] which results in decreased abundance of Glutathione (PMID 15282320)
- Cysteamine inhibits the reaction [VNN1 gene mutant form results in decreased susceptibility to Paraquat] (PMID 15282320)
- VNN1 results in increased chemical synthesis of Cysteamine (PMID 11042271)

Effects on cell and tissue processes:
- Cysteamine promotes the reaction [INS protein results in increased establishment of protein localization to plasma membrane], in 3T3-L1 Cells (PMID 30591588)
- Cysteamine promotes the reaction [[INS protein results in increased establishment of protein localization to plasma membrane] which affects the localization of SLC2A4 protein], in 3T3-L1 Cells (PMID 30591588)
